UBR4 (ubiquitin protein ligase E3 component n-recognin 4)
Signalling relations curated in SPIKE. Organism: Homo sapiens.

- Interacts with: PRPF40A (Y2H) [PMID 15231748]; MCRS1 (IP) [PMID 17353931]; UBE2A (Y2H) [PMID 19549727]; UBE2B (Y2H) [PMID 19549727]